Organism: Arabidopsis thaliana
Source: PlantGSEA

Genes (217):
DOX1 CDA1 AT2G05510 LTP2 PSK4 AT1G28100 SQE6 BGAL7 CYP707A4 RGF9 AT3G26770 AT1G03440 EXPA1 LEA18 AT5G48560 AT2G16380 AAP3 CYP705A19 ATMG00630 AT1G59960 SRG1 AT2G31110 AT5G44380 AT5G03230 AT3G13760
AT5G63710 IAA7 AT5G10210 ATL15 HVA22B IGMT1 AT1G11410 AT3G17520 MES10 RAB7A SESA3 RAP2.2 AT3G18050 SESA2 AT2G38300 XYL4 AT1G09740 AT3G16370 AT4G16240 SESA4 E12A11 AT4G16260 WRKY45 AT1G49470 PAP8
PR4 AT5G08240 D27 PRP4 AT1G78530 AT1G06830 MLP329 EXP3 PDF1.2b OBP2 OLEO4 AT1G23120 MSRB6 TBL38 PAP85 sks9 XTH7 BGLU45 LAS1 APK4 BGLU33 BGLU17 AT3G61550 BGLU19 AT3G56060
ZFP10 AT1G51805 AT3G14280 AT5G63180 AtLEA4-1 JAL33 CEP1 AT1G04560 NAC047 AT5G55620 AT1G03400 LSH10 OSM34 HRS1 AT1G60740 CuAO1 AT1G15790 SESA1 AT1G67910 GSTU10 MPK12 MLP328 PRXCB VSR7 SFH3
CRU3 AT1G75880 LEA7 WRKY75 CRU2 bZIP RGL3 AT2G43530 CYSD2 AT4G33150 MIF1 EM1 PID AT3G06070 KAT3 ATS1 AT2G19970 AT3G20820 AT5G06740 AT1G68600 AT1G19530 ATSPS4F SNRK2-8 AT3G14060 AT4G38690
PSK2 ENODL1 AT1G72200 NAC1 AT1G52190 JAZ7 SESA5 AT4G13030 HLECRK NSP2 AT1G76190 GulLO2 AT2G16005 AT3G13175 AT4G19420 PDF1.4 DAR5 SUC2 CYP78A5 SCPL7 ZIFL2 AT1G11070 TGA7 CYP89A9 AT1G12010
AT1G12400 AT5G39520 AT4G31875 AT5G66310 AT1G47540 MLS GRP5 CYP709B2 CRK39 AT1G22690 ADF5 NADP-ME1 YAB5 WRKY65 LTP AT5G60760 ATOEP16-2 AIF1 AT5G27410 BEE2 BETA-TIP RD22 MYB60 AT5G16240 OLEO2
AT5G25770 AT3G27210 AT1G29450 AT2G43535 AT5G57655 AT2G16530 PAP20 TIP3;1 AT4G26830 AT1G30700 MYB59 AT2G04570 AT1G03890 AT2G16890 AT2G21080 CYP81D1 AT4G34180 ICL GH3.17 CYP78A8 HA5 AT5G37740 OLEO1 GASA6 P1R1
VGT1 AT3G44970 AT4G18930 APS4 AT5G58520 SDR2 TI1 AT1G78780 PER1 AT3G02480 KTI1 CRA1 YLS2 AT2G24580 EBP NF-YA2 AT3G05770

Up-altered expression (Light_Fold Change) in 35S:MIF1 seedlings (false discovery rate <0.1; MIF1, MINI ZINC FINGER 1) (Table S1 PubmedID:16412086)

Set: HU_LIGHT_35S-MIF1_SEEDLINGS_UP
Phytohormones play crucial roles in regulating many aspects of plant development. Although much has been learned about the effects of individual hormones, cross-talk between and integration of different hormonal signals are still not well understood. We present a study of MINI ZINC FINGER 1 (MIF1), a putative zinc finger protein from Arabidopsis, and suggest that it may be involved in integrating signals from NA hormones. MIF1 homologs are highly conserved among seed plants, each characterized by a very short sequence containing a central putative zinc finger domain. Constitutive overexpression of MIF1 caused dramatic developmental defects, including dwarfism, reduced apical dominance, extreme longevity, dark-green leaves, altered flower morphology, poor fertility, reduced hypocotyl length, spoon-like cotyledons, reduced root growth, and ectopic root hairs on hypocotyls and cotyledons. In addition, 35S::MIF1 seedlings underwent constitutive photomorphogenesis in the dark, with root growth similar to that in the light. Furthermore, 35S::MIF1 seedlings were demonstrated to be non-responsive to gibberellin (GA) for cell elongation, hypersensitive to the GA synthesis inhibitor paclobutrazol (PAC) and abscisic acid (ABA), and hyposensitive to auxin, brassinosteroid and cytokinin, but normally responsive to ethylene. The de-etiolation defect could not be rescued by the hormones tested. Consistent with these observations, genome-scale expression profiling revealed that 35S::MIF1 seedlings exhibited decreased expression of genes involved in GA, auxin and brassinosteroid signaling as well as cell elongation/expansion, and increased expression of ABA-responsive genes. We propose that MIF1, or the protein(s) with which MIF1 interacts, is involved in mediating the control of plant development by NA hormones
Authors: Liming Lai and Xijin Ge
Collection: Literature
